Organism: Clavibacter sepedonicus (Clavibacter michiganensis subsp. sepedonicus)

Sub-pathway: D-xylulose 5-phosphate from L-arabinose (bacterial route)
Step 1 of 3: L-arabinose isomerase, gene araA (CMS0133), UniProt B0RIE3, EC 5.3.1.4
  beta-L-arabinopyranose = L-ribulose [RHEA:14821]
  Cofactors: Mn(2+)
  Evidence for the pathway: by sequence model

Pathway: L-arabinose degradation via L-ribulose (carbohydrate degradation) in Clavibacter sepedonicus (Clavibacter michiganensis subsp. sepedonicus).
